MNXR193858: reaction in the MetaNetX namespace

Reaction: nitarsone (III) + a reduced two electron carrier + O2 = 4-nitrocyclohexa-2,5-dien-1-one + arsenous acid + Acceptor
Not balanced or not checked.
EC numbers: 1.13.11.M19

The same reaction in each source database:
- MetaCyc RXN-22370: nitarsone (III) + dioxygen + a reduced two electron carrier => arsenous acid + 4-nitrocyclohexa-2,5-dien-1-one + an oxidized electron carrier
